Toll Like Receptor (TLR) Dysregulation
Key event 1848, AOP-Wiki

Level of organisation: Molecular
Upstream events: Increased SARS-CoV-2 production
Downstream events: Increased, secretion of proinflammatory mediators
Taxa (evidence): humans (high), mice (high), all species (high)
Life stages: Birth to < 1 month (high), Old Age (high), All life stages (high)
Sex: Mixed (moderate), Male (high)

Part of:
- Binding of SARS-CoV-2 to ACE2 receptor leading to acute respiratory distress associated mortality (AOP 320, as key event)
- Dysregulated prolonged Toll Like Receptor 9 (TLR9) activation leading to Multi Organ Failure involving Acute Respiratory Distress Syndrome (ARDS) (AOP 377, as key event)
- Dysregulated underperforming Toll Like Receptors (TLRs) leading to high pathogen load (AOP 378, as molecular initiating event)

How it works:
Background
Toll-like receptors (TLRs) are a family of 13 conserved transmembrane receptors that are at the forefront of directing innate and adaptive immune responses against invading bacteria, fungi, viruses and parasites (Akira 2003, Takeda, Akira 2004, Pasare, Medzhitov 2005, Tal, Adini et al. 2020, van der Made, Simons et al. 2020). Upon activation TLRs initiate overlapping and distinct signaling pathways in various cell types such as macrophages (MP), conventinal DC (cDC), plasmacytoid DC (pDC), lamina propria DC (LPDC), and inflammatory monocytes (iMO). Engagement of TLR with specific stressors (e.g. PAMPs and DAMPs) induces conformational changes of TLRs that allow homo- or heterophilic interactions of TLRs and recruitment of adaptor proteins such as MyD88, TIRAP, TRIF, and TRAM to control intracellular signalling pathways leading to the synthesis and secretion of appropriate cytokines and chemokines by cells of the immune system. TLRs have various biological roles both in pathogen combat and tissue homeostasis.
This KE is first developed in context of COVID-19 CIAO project.
The key gatekeepers in detecting and combating viral infections are TLR3, TLR7, TLR8 and TLR9 and these are predominantly localized in intracellular compartments. In the setting of COVID-19, multiple TLRs are likely relevant in viral combat. Literature covering TLR triggering via SARS-CoV-2 derived PAMPS (Pathogen Associated Molecular Patterns) include:
- TLR7 and TLR8 (+TLR3, TLR4, TLR6) (Khanmohammadi and Rezaei, 2021)
- TLR1, TLR4 and TLR6 activated by SARS-CoV-2 spike proteins (Choudhury A et al, 2020)
- TLR9: Less CpG suppression in coronavirus compared to other viruses, for SARS-CoV-2 in the Envelope (E) open reading frame (E-ORF) and ORF10 (Ng et al., 2004; Digard et al. 2020) and multidisciplinary links described in Bezemer and Garssen, 2021
TLR dysregulation can be multi-fold:
- Underperformance of TLR function leading to poor pathogen combat. This is covered in AOP 378
- COVID-19 patients having poor TLR function (due to polymorphisms) could potentially have less viral clearance capability and more adverse events leading to more severe disease and mortality. This has been shown for TLR7 loss of function polymorphisms (van der Made et al 2020). Knowledge Gap: it is not known if loss of function of other TLRs has a worse outcome in COVID-19 patients.
- Overperformance of TLR function contributing to exaggerated immune response/cytokine storm/thrombosis/progression into ARDS and MOD. This is covered in AOP377
- TLR7 and TLR9 expression, measured by RNAseq gene analysis, is more elevated in black Americans than white Americans, which is proposed to explain in part the racial disparity in Covid-19 mortality rates via TLR mediated DC activation (Tal et al. 2020)
- genetic mutations leading to TLR9 gain of function in human is associated with immune-mediated disease and with a higher incidence of ICU acquired infection (Chatzietal.,2018;Ng et al.,2010).
- Higher presence of host derived TLR stressors in vulnerable patients can contribute to TLR overstimulation/dysregulation. (Bezemer and Garssen, 2021)
Different classes of "stressors" act on TLR activation/dysregulation
1. Pathogen associated molecular patterns (PAMPs). TLRs can sense PAMPS during infection or upon exposure to stressors containing micro-organisms or fragments thereof (e.g. cigarette smoke, bioaerosols, house dust mite)
- TLR1 is activated by bacterial Lipopeptides
- TLR2 is activated by bacterial lipoproteins and glycolipids, TLR2 can form conformations with TLR1 and TLR6 to distinguish between diacyl and triacyl lipopeptides.
- TLR3 is activated by viral double stranded RNA(dsRNA)
- TLR4 is activated by Bacterial LPS
- TLR5 is activated by Bacterial flagellig
- TLR6 is activated by Bacterial lipopeptides and Fungal zymosan
- TLR7 and 8 recognize viral single stranded RNA(ssRNA) and bacterial RNA.
- TLR9 recognizes RNA and DNAmotifs that are rich in unmethylated Cytosine-phosphate-Guanine (CpG) sequences. CpG-motifs are higher expressed in the bacterial and viral genome compared to the vertebrate genome (Hemmi et al., 2000).
2. host derived Damage-Associated Molecular Patterns (DAMPS). Note that in the context and nomenclature of AOP these DAMPS cannot be labeld as "stressors" since they are derived from inside and not from outside, however these "pseudostressors" do act on the TLR receptors in similar way as PAMPs
-
TLR2 and TLR4 are activated by heat shock proteins 60 and 70 (HSP60 and HSP70); extracellular matrix components (ECM); oligosaccharides of hyaluronic acid (HA) and heparan sulfate (HS) (Piccinini AM and Midwood KS, 2010).
-
high-mobility group protein B1 (HMGB1) triggers TLR2, TLR4 and TLR9
- Oxidative injury/Oxidized phospholipids triggers TLR4 mediated NET formation
- Human mitochondrial DNA (mtDNA), evolutionary derived from endosymbiont bacteria, contains unmethylated CpG-motifs and triggers inflammatory responses directly via TLR9 during injury and/or infection (Zhang et al., 2010).
- Altered self-ligands, called carboxy-alkyl-pyrroleprotein adducts (CAPs), that are generated during oxidative stress, are known to aggravate TLR9/MyD88 pathway activation (Zhanget al., 2010;Panigrahi et al., 2013). CAPs have been shown to promote platelet activation, granule secretion, and aggregation in vitro and thrombosis in vivo (Panigrahi et al., 2013).
3. synthetic TLR triggers/blockers (agonists/antagonists) for therapeutic purposes. Examples include CpG-ODNs triggering TLR9 for vaccin adjuvants/cancer treatment/immuno-modulation
Several Modulating factors can contribute to TLR activation/dysregulation
- Co-infection and Trauma (for instance ventilator induced damage) can induce increased levels of TLR9 stressor, mtDNA, which is known to drive worse outcome at ICU in setting of other disorders.
- High levels of Visceral Fat, can increase TLR9 expression levels ánd circulating mtDNA
- Aging triggers both immunosenescence and inflammaging in part via impaired TLR function versus inappropriate triggering via increases of circulating DAMPS (Shaw et al 2011)
- Genetic polymorphisms can lead to TLR dysregulation (TLR9 gain of function and TLR7 loss of function with worse outcome at ICU Chatzi et al 2018, van der Made et al 2020, Chen et al 2011, )
- Circulating DAMPS such as mtDNA levels increase with age which is a familiar trait contributing to chronic inflammation, so called“inflamm-aging”in elderly people (Pinti et al., 2014).
- Vitamin D inhibits expression levels of TLR9
- Men, higher testosterone, higher TLR4

How it is measured or detected:
Patient specific Ex vivo analysis
- Levels of TLR specific stressors (for instance for TLR9, cell free DNA/RNA, mtDNA) are measurable in biological samples (serum, plasma)
- TLR gain of function and loss of function polymorphisms are measurable
- TLR expression levels on different cell types and different tissues are measurable by mRNA analysis and by protein analysis
- TLR function in response to stressors is measurable by analysing components of downstream cascades and read outs of inflammatory mediators (IL6, IL8, IL10, Il17, INF, TNFalpha, etc). This can be done by ex vivo stimulations of cells isolated from patients for instance PBMCs.
In vitro/ in vivo models
- TLR Reporter assays
- TLR knock-out mice

Taxonomic applicability:
Cell applicability: TLRs are broadly expressed on various cell types. Examples include: epithelial cells, macrophages, neutrophils, platelets, dendritic cells, NK cells, Tcells, Bcells, neurons, Adipocytes.
Tissue/organ level : TLRs are broadly expressed in all vital tissues/organs: lung, heart, liver, spleen, kidney, brain, muscle, gut, skin
Taxonomic Applicability: TLRs are well conserved across species but between species variations are reported in terms of sensitivity towards stressors. For instance certain CpG-ODNs have a stronger TLR9 activating potential in mice than in human and vice versa.
Life Stages: TLRs are expressed in all life stages but age variation of level of TLR activation/dysregulation are reported. In elderly immunoscenescence and inflammation are both linked to TLR dysregulation
Sex Applicability: Male and female subjects both express functionally active TLRs but sex differences have been reported. For instance certain TLR gain and/or loss of function polymorphisms have higher prevalence in men. Example of TLR7 loss of function (van der Made et al 2020) and TLR9 gain of function (Gao et al 2018, Traub et al 2012, Elsherif et al 2019). Higher testosterone in men has also been linked to higher TLR4 expression.
TLR7 is located in a region on the X-chromosome which have a high chance of escaping inactivation leading to higher expression levels in women. Estrogens trigger TLR7, which is higher in women. Exposure of Peripheral blood mononuclear cells (PBMC) to TLR7 ligands will cause a higher production of type I IFN (IFN-a) in female cells than male cells. (Kovats, 2015; Takahashi and Iwasaki, 2021; Libert et al., 2010; Scully et al., 2020)

References:
AKIRA, S., 2003. Toll-like receptor signaling. Journal of Biological Chemistry, 278(40), pp. 38105-38108.
Gillina F. G. Bezemer, Seil Sagar, Jeroen van Bergenhenegouwen, Niki A. Georgiou, Johan Garssen, Aletta D. Kraneveld and Gert Folkerts
Dual role of TLRs in asthma and COPD. Pharmacological Reviews April 1, 2012, 64 (2) 337-358; DOI: https://doi.org/10.1124/pr.111.004622
BEZEMER, G.F.G. and GARSSEN, J., 2021. TLR9 and COVID-19: A Multidisciplinary Theory of a Multifaceted Therapeutic Target. Frontiers in pharmacology, 11, pp. 601685.
KAWAI, T. and AKIRA, S., 2011. Toll-like Receptors and Their Crosstalk with Other Innate Receptors in Infection and Immunity. Immunity, 34(5), pp. 637-650.
PASARE, C. and MEDZHITOV, R., 2005. Toll-like receptors: Linking innate and adaptive immunity. Mechanisms of Lymphocyte Activation and Immune Regulation X: Innate Immunity, 560, pp. 11-18.
Piccinini AM, Midwood KS. DAMPening inflammation by modulating TLR signalling. Mediators Inflamm. 2010;2010:672395. doi:10.1155/2010/672395
Shaw AC, Panda A, Joshi SR, Qian F, Allore HG, Montgomery RR. Dysregulation of human Toll-like receptor function in aging. Ageing Res Rev. 2011;10(3):346-353. doi:10.1016/j.arr.2010.10.007
TAKEDA, K. and AKIRA, S., 2004. TLR signaling pathways. Seminars in immunology, 16(1), pp. 3-9.
TAL, Y., ADINI, A., ERAN, A. and ADINI, I., 2020. Racial disparity in Covid-19 mortality rates - A plausible explanation. Clinical immunology (Orlando, Fla.), 217, pp. 108481.
VAN DER MADE, C.I., SIMONS, A., SCHUURS-HOEIJMAKERS, J., VAN DEN HEUVEL, G., MANTERE, T., KERSTEN, S., VAN DEUREN, R.C., STEEHOUWER, M., VAN REIJMERSDAL, S.V., JAEGER, M., HOFSTE, T., ASTUTI, G., COROMINAS GALBANY, J., VAN DER SCHOOT, V., VAN DER HOEVEN, H., HAGMOLEN OF TEN HAVE, W., KLIJN, E., VAN DEN MEER, C., FIDDELAERS, J., DE MAST, Q., BLEEKER-ROVERS, C.P., JOOSTEN, L.A.B., YNTEMA, H.G., GILISSEN, C., NELEN, M., VAN DER MEER, J.W.M., BRUNNER, H.G., NETEA, M.G., VAN DE VEERDONK, F.L. and HOISCHEN, A., 2020. Presence of Genetic Variants Among Young Men With Severe COVID-19. Jama, .
Kovats, Cell Immunol. 2015 April; 294(2): 63–69;
Takahashi and Iwasaki, Science. 2021 Jan 22;371(6527):347-348
Libert et al., Nat Rev Immunol. 2010 Aug;10(8):594-604
Scully EP, et al. Nat Rev Immunol. 2020. PMID: 32528136